Source: MetaCyc pathway diagram

Processes:
1. β-alanine + 2-oxoglutarate => glu + 3-oxopropanoate
   catalysed by: β-alanine aminotransferase (needs or is activated by PLP [mitochondrion]) (inhibited by 4-aminobutanoate [mitochondrion]); GABA-T [mitochondrial matrix]
2. 3-oxopropanoate + NAD+ + coenzyme A => CO2 + acetyl-CoA + NADH
   catalysed by: MmsA; malonate semialdehyde dehydrogenase (inhibited by NADH [mitochondrion]); malonate semialdehyde dehydrogenase; malonate semialdehyde dehydrogenase (CoA-acylating); malonate-semialdehyde dehydrogenase

Pathway name: β-alanine degradation I

Identifier: BETA-ALA-DEGRADATION-I-PWY
